# (S)-1-hydroxy-N-methylcanadine 13-hydroxylase
EC 1.14.14.163
Class: Oxidoreductases > Acting on paired donors, with incorporation or reduction of molecular oxygen > With reduced flavin or flavoprotein as one donor, and incorporation of one atom of oxygen into the other donor
Systematic name: (S)-1-hydroxy-cis-N-methylcanadine,[reduced NADPH---hemoprotein reductase]:oxygen oxidoreductase (13-hydroxylating)
Also called: CYP82X2 (gene name)

Reaction
(S)-1-hydroxy-cis-N-methylcanadine + [reduced NADPH---hemoprotein reductase] + O2 = (13S,14R)-1,13-dihydroxy-cis-N-methylcanadine + [oxidized NADPH---hemoprotein reductase] + H2O

Reactions in KEGG
(S)-1-Hydroxy-cis-N-methylcanadine + [Reduced NADPH---hemoprotein reductase] + Oxygen <=> (13S,14R)-1,13-Dihydroxy-cis-N-methylcanadine + [Oxidized NADPH---hemoprotein reductase] + H2O (R11688)

Substrates
(S)-1-hydroxy-cis-N-methylcanadine; [reduced NADPH---hemoprotein reductase]; O2

Products
(13S,14R)-1,13-dihydroxy-cis-N-methylcanadine; [oxidized NADPH---hemoprotein reductase]; H2O

Pathways
Isoquinoline alkaloid biosynthesis (map00950)
Metabolic pathways (map01100)
Biosynthesis of secondary metabolites (map01110)

Comment
The enzyme, characterized from the plant Papaver somniferum (opium poppy), participates in the biosynthesis of the isoquinoline alkaloid noscapine.

Orthologs
(S)-1-hydroxy-N-methylcanadine 13-hydroxylase (CYP82X2, K22094)

History
EC 1.14.14.163 created 2018

References
Dang TT et al. Acetylation serves as a protective group in noscapine biosynthesis in opium poppy. Nat Chem Biol 11:104-6 (2015) PMID:25485687
Li Y and Smolke CD. Engineering biosynthesis of the anticancer alkaloid noscapine in yeast. Nat Commun 7:12137 (2016) PMID:27378283
Li Y et al. Complete biosynthesis of noscapine and halogenated alkaloids in yeast. Proc Natl Acad Sci U S A 115:E3922-E3931 (2018) PMID:29610307
